The proposed mechanism of TN-C release following RV infection of bronchial epithelial cells
Airway Epithelial Cells Generate Pro-inflammatory Tenascin-C and Small Extracellular Vesicles in Response to TLR3 Stimuli and Rhinovirus Infection. Jake T. Mills, et al. Front Immunol. 2019;10:1987. PMC6712508, F6

The proposed mechanism of TN-C release following RV infection of bronchial epithelial cells. Upon viral infection, RV is internalized to the early endosome and uncoats. The single stranded RNA exits the endosome (early or late endosome depending on the RV serotype) and forms a temporary double stranded RNA intermediate (recognized by TLR3 in the cytoplasm). It is not yet clear how the endosomal TLR recognizes the cytoplasmic RNA. Poly(I:C) enters the endosome upon addition to cells and stimulates the TLR3 pathway. The amount of RV/Poly(I:C)-dependent cell associated TN-C upregulation may depend on existing basal levels of expression in the cell, with PBECs expressing higher TN-C levels at baseline compared to BEAS-2B cells. Furthermore, RV-induced TN-C release occurs in response to major and minor serotypes of RV, and is not an indirect consequence of cell cytotoxicity, as poly(I:C) induces TN-C release despite no significant cell death. Activation of the TLR3 dependent pathway (and other pathways upon viral infection) induce the release of TNFα and TGFβ, known transcriptional regulators of TN-C through the MAPK/ERK and NF-κB/p65 pathways. It is postulated that this triggers the signaling cascade required for the expression and release of TN-C in PBECs. Black lines denote events determined by experiments with both poly(I:C) and RV, the dashed line indicates events that occur in RV infection and the dotted line indicates events determined by experiments with poly(I:C) only.

Candidate Homo sapiens genes, from OCR of the figure and alias matching: LDLR, ICAM1, TLR7, TLR3
